cam (ZFIN:ZDB-GENE-070117-49)
GO-CAM causal activity model. Organism: Danio rerio.

Annotated activities:
- ZDB-GENE-070117-49 acts causally upstream of or within lymphocyte differentiation [mutant phenotype: PMID 18729230]
- ZDB-GENE-070117-49 acts causally upstream of or within thymus development [mutant phenotype: PMID 18729230]